Reaction: NAD+ + Palmitoyl-CoA <-> NADH + H+ + trans-Hexadec-2-enoyl-CoA (SABIO-RK)

Rattus norvegicus: trans-2-enoyl-CoA reductase (NADPH) (EC 1.3.1.38). Source: Biochemical properties of short- and long-chain rat liver microsomal trans-2-enoyl coenzyme A reductase (PMID 6416174).
  - NADH + trans-Hexadec-2-enoyl-CoA + H+ => NAD+ + Palmitoyl-CoA; tissue liver; activated by Bovine serum albumin; rate law Michaelis-Menten; pH 7.4, 37 °C; concentration(Bovine serum albumin) 4e-05 M, Km(NADH) 3.5e-05 M, concentration(trans-Hexadec-2-enoyl-CoA) 4e-05 M, concentration(NADH) 0 to 0.0005 M